Sphingolipid metabolism in senescence
Homo sapiens pathway, WikiPathways WP5121
Classified as: aging pathway; sphingolipid metabolic pathway

Sphingolipids, which include sphingomyelins, sphingosines and ceramides are bioactive bioactive molecules present in all eukaryotic cells, are important in regulating various aspects of cell biology, such as cell cycle, proliferation, and even senescence (Trayssac et al., 2018). Evidence shows that ceramide metabolism is deregulated in cellular senescence and can even induce it. (Venable et al., 2006).

Ceramides are thought to induce senescence in a p53 dependent and independent manner by hypophosphorylated retinoblastoma protein (Lee et al., 2000; Dix 2018; Jeffries & Krupenko, 2018). Ceramides function both down- and upstream of p53 (Jeffries et al., 2018). p53 mediates the interference of the phosphorylation of retinoblastoma-like protein RBL1 and RBL through the cyclin-dependent kinase inhibitor p21 (Jeffries et & Krupenko, 2018). Additionally, p53 has been demonstrated to directly activate ceramide synthase. (Jeffries & Krupenko, 2018). Consequently, this implies a feedback mechanism between ceramides and the tumor suppressor.  Ceramide also interacts directly with human telomerase reverse transcriptase (hTERT) by inhibiting it, therefore causing telomere instability (Hannun & Obeid, 2002; Deevska et al., 2021). 

Ceramides activate protein phosphatase 1 and 2A (PP1 and PP2A), which increases the levels of p21 (Trayssac et al., 2018). This then inhibits the cyclin dependent kinase 2 (CDK2) and CDK4. As a consequence, the retinoblastoma protein is hypophosphorylated and induces senescence (Lee et al., 2000; Dix 2018). The hypophosphorylated retinoblastoma protein leads to the inhibition of E2F (Dix, 2018; Jeffries & Krupenko, 2018). This group of genes is normally responsible for cell proliferation and therefore their inhibition causes senescence (Dix 2018). In addition to that, PP1 and PP2A directly interfere with Rb by dephosphorylating it (Dix 2018). These two phosphatases also inhibit the mTOR pathway that is associated with cell proliferation (Millner & Atilla-Gokcumen, 2020).

Sphingosine-1-phosphate (S1P) is thought to induce cell proliferation and migration by binding to S1PR1 and S1PR5. This is downregulated in senescence (Trayssac et al., 2018). In cellular senescence, S1P has been shown to be depleted as a result of a downregulation of sphingosine kinase 1 (SPHK1), induced by p53. The downregulation of SK1 is thought to be due to its degradation induced by p53 (Kim et al., 2019). Moreover, S1P has hTERT as a direct target and promotes its stability (Magali et al., 2021). Furthermore, there is an increase in S1P binding to the S1P receptor 2 (S1PR2), which has been associated with the release of pro-inflammatory cytokines and therefore the SASP. S1P is also thought to inhibit ceramide synthase 2 (CERS2), which catalyzes the conversion of sphingosine into ceramide (Magali et al., 2021). 

Sphingosine is increased in senescence cells by the increase of S1P-phopshatase (SGPP1) and the increase in acid ceramidase ASAH-1 SGPP1 catalyzes the conversion of S1P to sphingosine, while ASAH-1 catalyzes the conversion of ceramide to sphingosine (Munk et al., 2021; Kim et al., 2019). This causes the dephosphorylation of retinoblastoma protein, which further causes senescence (Trayssac et al., 2018).

Ceramide can be synthesized de novo starting with the conversion of palmitoyl-CoA and serine to 3-ketodihydrosphingosine. Upregulation of ceramide synthase 4 (CERS4), which converts dihydro-sphingosine into dihydro-ceramide. CERS4 has been thought to be a key enzyme in two types of senescence: OIS and replicative senescence, by mediating its effects through the PP1-Rb-E2F axis (Dix, 2018)

Galactosidase β1 (GLB1) and in glucosylceramidase (GBA), which catalyze the conversion of lactosylceramide to glucosylceramide and the conversion of glucosylceramide to ceramide, respectively, are upregulated in cellular senescence. Additionally, there is a decrease in glucosylceramidase synthase, which catalyzes the formation of glucosylceramide from ceramide (Flor et al., 2017).

Activation of p53, due to DNA damage, leads to an increase of neutral sphingomyelinase 2 (nSMase 2) (Deevska et al., 2021; Jeffries & Krupenko, 2018). Moreover, it has been noted that in senescent cells, there are elevated levels of neutral sphingomyelinases ( Millner & Atilla-Gokcumen, 2020). These enzymes catalyze the conversion of sphingomyelin to ceramide (Gey & Seeger, 2013).

Elevated ceramide levels result in elevated diacylglycerol (DAG) levels (Deevska et al., 2021). These two lipids are linked by sphingomyelin synthase 2 (SGMS2). SGMS2 catalyzes the transfer of a phosphorycholine group from phosphatidylcholine to ceramide, yielding sphingomyelin and DAG.  In cellular senescence, SMS was found to be overexpressed. This caused an increase in DAG which caused the chronic activation of its downstream effectors. This causes the downregulation of protein kinase C α and β (PKCα and β) via the prolonged activation of phospholipase C. The consequences of this is the activation of p53 and p38, leading to SASP and senescence (Deevska et al., 2021).

Interactions:
- [Oncogene induced senescence] stimulates CERS4
- (serine, Palmitoyl-CoA) is converted to 3-ketodihydrosphingosine (catalysed by Serine palmitoyltransferase 1 (SPTLC1); PMID 30108193)
- 3-ketodihydrosphingosine is converted to C18-dihydrosphingosine (catalysed by 3-ketodihydrosphingosine reductase (KDSR); PMID 30108193)
- C18-dihydrosphingosine is converted to Dihydroceramides (catalysed by CERS4)
- Dihydroceramides binds ceramides (catalysed by DEGS1; PMID 30108193)
- ceramides is converted to Glucosylceramide (catalysed by Ceramide glucosyltransferase (UGCG); PMID 20919643)
- ceramides is converted to Sphingosine (catalysed by ASAH1; PMID 34102611)
- ceramides inhibits Telomerase reverse transcriptase (TERT) (PMID 12011103)
- ceramides stimulates (PP1, PP2) (PMID 30108193)
- ceramides stimulates p53 (PMID 30108193)
- Glucosylceramide is converted to ceramides (catalysed by Glucosylceramidase (GBA1); PMID 29090099)
- Sphingosine is converted to Sphingosine-1-phosphate (catalysed by SPHK1; PMID 32839400)
- Sphingosine is converted to ceramides (catalysed by CERS2; PMID 30060809)
- Sphingosine-1-phosphate inhibits CERS2 (PMID 33414460)
- Sphingosine-1-phosphate binds S1PR2 (stimulated by [Senescence]; PMID 32839400)
- Sphingosine-1-phosphate is converted to Sphingosine (catalysed by SGPP1; PMID 29090099)
- Sphingosine-1-phosphate stimulates Telomerase reverse transcriptase (TERT) (PMID 33414460)
- Sphingosine-1-phosphate binds (S1PR5, S1PR1) (inhibited by [Senescence]; PMID 30108193)
- S1PR2 stimulates Cytokine release (PMID 32839400)
- Telomerase reverse transcriptase (TERT) stimulates Telomere maintainance (PMID 33414460)
- Telomere maintainance stimulates Senescence escape (PMID 33414460)
- (S1PR5, S1PR1) stimulates (MTOR, MAPK1, PLC) (PMID 30108193)
- (MTOR, MAPK1, PLC) stimulates Proliferation (PMID 30108193)
- (PP1, PP2) inhibits MTOR (PMID 30108193)
- (PP1, PP2) stimulates p21 (CDKN1A)
- p21 (CDKN1A) inhibits (CDK4, CDK2)
- p53 stimulates CERS2 (PMID 30060809)
- p53 stimulates Neutral sphingomyelinase 2 (SMPD3) (PMID 30060809)
- p53 inhibits SPHK1 (PMID 30885289)
- p53 stimulates p21 (CDKN1A) (PMID 30108193)
- p53 stimulates ([Senescence], [SASP], [NF-κB]) (PMID 34064003)
- [Senescence] inhibits Ceramide glucosyltransferase (UGCG) (PMID 20919643)
- [Senescence] stimulates GLB1 (PMID 29090099)
- [Senescence] stimulates Glucosylceramidase (GBA1) (PMID 29090099)
- [Senescence] stimulates SGMS2 (PMID 34064003)
- lactosylceramide is converted to Glucosylceramide (catalysed by GLB1; PMID 29090099)
- (ceramides, Phosphatidylcholines) is converted to sphingomyelins (catalysed by SGMS2; PMID 34064003)
- (ceramides, Phosphatidylcholines) leads to diacylglycerols (catalysed by SGMS2; PMID 34064003)
- sphingomyelins is converted to ceramides (catalysed by Neutral sphingomyelinase 2 (SMPD3); PMID 27812877)
- diacylglycerols stimulates (Protein kinase C alpha type (PRKCA), Protein kinase C beta type (PRKCB)) (PMID 34064003)
- (Protein kinase C alpha type (PRKCA), Protein kinase C beta type (PRKCB)) stimulates p53 (PMID 34064003)
- (Protein kinase C alpha type (PRKCA), Protein kinase C beta type (PRKCB)) stimulates P38 (RPP38) (PMID 34064003)
- P38 (RPP38) stimulates ([Senescence], [SASP], [NF-κB]) (PMID 34064003)
- DNA damage stimulates p53 (PMID 30060809)
- RB1 is converted to RB1 (stimulated by Sphingosine, (PP1, PP2); PMID 30108193)
- RB1 is converted to RB1 (stimulated by (CDK4, CDK2); PMID 30108193)
- RB1 stimulates [Senescence] (PMID 30108193)
- RB1 inhibits E2F1
- E2F1 stimulates Proliferation

Genes and proteins (28): CDK4, RPP38, SPHK1, TERT, PRKCA, RB1, PRKCB, KDSR, S1PR5, S1PR2, S1PR1, CERS4, GBA1, SGMS2, CDKN1A, SMPD3, SGPP1, UGCG, MTOR, CERS2, DEGS1, SPTLC1, MAPK1, CDK2, E2F1, ASAH1, GLB1, PLC

Metabolites: 3-ketodihydrosphingosine (CHEBI:17862), lactosylceramide (CHEBI:134507), Sphingosine-1-phosphate (CHEBI:37550), C18-dihydrosphingosine (CHEBI:16566), Glucosylceramide (CHEBI:18368), ceramides (CHEBI:17761), Phosphatidylcholines (CHEBI:49183), Dihydroceramides (CHEBI:139048), p53 (CHEBI:77731), diacylglycerols (CHEBI:18035), sphingomyelins (CHEBI:62490), serine (CHEBI:17822), Sphingosine (CHEBI:45719), Palmitoyl-CoA (CHEBI:15525)

Linked pathways: Senescence; SASP; Oncogene induced senescence; NF-κB
Diagram labels: de novo biosynthesis; salvage pathway; hydrolysis of complex sphingolipids
References:
- Flor AC et al. (2017) A signature of enhanced lipid metabolism, lipid peroxidation and aldehyde stress in therapy-induced senescence. Cell Death Discov. PMID 29090099
- Deevska G et al. (2021) Onset of Senescence and Steatosis in Hepatocytes as a Consequence of a Shift in the Diacylglycerol/Ceramide Balance at the Plasma Membrane. Cells. PMID 34064003
- Dix FL (2018) Ceramide synthase 4: a novel metabolic regulator of oncogene-induced senescence. The University of Edinburgh [PhD thesis].
- Gey C et al. (2017) Metabolic Changes Investigated by Proton NMR Spectroscopy in Cells Undergoing Oncogene-Induced Senescence. Methods Mol Biol. PMID 27812877
- Gault CR et al. (2010) An overview of sphingolipid metabolism: from synthesis to breakdown. Adv Exp Med Biol. PMID 20919643
- Dix FL (2018) Ceramide synthase 4: a novel metabolic regulator of oncogene-induced senescence The University of Edinburgh [PhD thesis].
- Trayssac M et al. (2021) Targeting sphingosine kinase 1 (SK1) enhances oncogene-induced senescence through ceramide synthase 2 (CerS2)-mediated generation of very-long-chain ceramides. Cell Death Dis. PMID 33414460
- Trayssac M et al. (2018) Role of sphingolipids in senescence: implication in aging and age-related diseases. J Clin Invest. PMID 30108193
- Kim MK et al. (2019) Links between accelerated replicative cellular senescence and down-regulation of SPHK1 transcription. BMB Rep. PMID 30885289
- Hannun YA et al. (2002) The Ceramide-centric universe of lipid-mediated cell regulation: stress encounters of the lipid kind. J Biol Chem. PMID 12011103
- Millner A et al. (2020) Lipid Players of Cellular Senescence. Metabolites. PMID 32839400
- Jeffries KA et al. (2018) Ceramide Signaling and p53 Pathways. Adv Cancer Res. PMID 30060809
- Weinstein IB (1985) Cell culture studies on the mechanism of action of chemical carcinogens and tumor promoters. Carcinog Compr Surv. PMID 4064003
- Munk R et al. (2021) Acid ceramidase promotes senescent cell survival. Aging (Albany NY). PMID 34102611